RHEA:54796: 2-alkyl-3-oxoalkanoate reductase

Enzyme classification: EC 1.1.1.412, 2-alkyl-3-oxoalkanoate reductase
Equation: a (2R,3S)-2-alkyl-3-hydroxyalkanoate + NADP(+) = an (R)-2-alkyl-3-oxoalkanoate + NADPH + H(+)
Left side:
- a (2R,3S)-2-alkyl-3-hydroxyalkanoate [(2R,3S)-2-alkyl-3-hydroxyalkanoate]: CHEBI:138340; formula C3H3O3R2, charge -1; SMILES *[C@H](O)[C@@H](*)C(=O)[O-]
- NADP(+) [NADP(3−)]: CHEBI:58349; formula C21H25N7O17P3, charge -3; SMILES NC(=O)c1ccc[n+]([C@@H]2O[C@H](COP(=O)([O-])OP(=O)([O-])OC[C@H]3O[C@@H](n4cnc5c(N)ncnc54)[C@H](OP(=O)([O-])[O-])[C@@H]3O)[C@@H](O)[C@H]2O)c1
Right side:
- an (R)-2-alkyl-3-oxoalkanoate [(R)-2-alkyl-3-oxoalkanoate]: CHEBI:138341; formula C3HO3R2, charge -1; SMILES *C(=O)[C@@H](*)C(=O)[O-]
- NADPH [NADPH(4−)]: CHEBI:57783; formula C21H26N7O17P3, charge -4; SMILES NC(=O)C1=CN([C@@H]2O[C@H](COP(=O)([O-])OP(=O)([O-])OC[C@H]3O[C@@H](n4cnc5c(N)ncnc54)[C@H](OP(=O)([O-])[O-])[C@@H]3O)[C@@H](O)[C@H]2O)C=CC1
- H(+) [hydron]: CHEBI:15378; formula H, charge 1; SMILES [H+]
Reaction SMILES (left to right): *[C@H](O)[C@@H](*)C(=O)[O-].NC(=O)C1=CC=C[N+]([C@@H]2O[C@H](COP(=O)([O-])OP(=O)([O-])OC[C@H]3O[C@@H](N4C=NC5=C4N=CN=C5N)[C@H](OP(=O)([O-])[O-])[C@@H]3O)[C@@H](O)[C@H]2O)=C1>>*C(=O)[C@@H](*)C(=O)[O-].NC(=O)C1=CN([C@@H]2O[C@H](COP(=O)([O-])OP(=O)([O-])OC[C@H]3O[C@@H](N4C=NC5=C4N=CN=C5N)[C@H](OP(=O)([O-])[O-])[C@@H]3O)[C@@H](O)[C@H]2O)C=CC1.[H+]
Status: approved, chemically balanced.
Cross-references: MetaCyc RXN-18556; KEGG R11774

Enzymes curated in Swiss-Prot (3 proteins, 3 organisms):
- Stenotrophomonas maltophilia (strain K279a): oleD, 2-alkyl-3-oxoalkanoate reductase (B2FI29; physiological direction right-to-left; experimental; PMID:21958090)
- Shewanella oneidensis (strain ATCC 700550 / JCM 31522 / CIP 106686 / LMG 19005 / NCIMB 14063 / MR-1): oleD, 2-alkyl-3-oxoalkanoate reductase (Q8EG63; physiological direction right-to-left; by similarity)
- Xanthomonas campestris pv. campestris (strain ATCC 33913 / DSM 3586 / NCPPB 528 / LMG 568 / P 25): oleD, 2-alkyl-3-oxoalkanoate reductase (Q8PDW5; physiological direction right-to-left; by similarity)

Literature: PMID:21958090
